Reaction: O2 + 2-Oxoglutarate + Polyproline <-> CO2 + Succinate + 4-Hydroxyprolyl-peptide (SABIO-RK)

Arabidopsis thaliana: procollagen-proline dioxygenase (EC 1.14.11.2), P4H1 (Q9ZW86). Source: Cloning and characterization of a low molecular weight prolyl 4-hydroxylase from Arabidopsis thaliana. Effective hydroxylation of proline-rich, collagen-like, and hypoxia-inducible transcription factor alpha-like peptides (PMID 11976332).
  Polyproline + O2 + 2-Oxoglutarate => CO2 + 4-Hydroxyprolyl-peptide + Succinate; cofactor L-Ascorbate, Fe2+; recombinant; pH 7.8, 30 °C; Km(Polyproline) 2e-06 M, concentration(L-Ascorbate) 0.001 M, concentration(Fe2+) 5e-05 M, concentration(2-Oxoglutarate) 0.0001 M
  O2 + Polyproline + 2-Oxoglutarate => 4-Hydroxyprolyl-peptide + Succinate + CO2; cofactor L-Ascorbate, Fe2+; recombinant; pH 7.8, 30 °C; concentration(2-Oxoglutarate) 0.0001 M, concentration(Fe2+) 5e-05 M, Km(Polyproline) 2e-07 M, concentration(L-Ascorbate) 0.001 M